coenzyme F420:methanophenazine dehydrogenase
Rhea reaction RHEA:54752

Enzyme classification: EC 1.5.98.3, coenzyme F420:methanophenazine dehydrogenase
Equation: methanophenazine + reduced coenzyme F420-(gamma-L-Glu)(n) = dihydromethanophenazine + oxidized coenzyme F420-(gamma-L-Glu)(n) + H(+)
Left side:
- methanophenazine: CHEBI:29118; formula C37H50N2O, charge 0; SMILES CC(C)=CCC/C(C)=C/CC/C(C)=C/CC/C(C)=C/CCC(C)CCOc1ccc2nc3ccccc3nc2c1
- reduced coenzyme F420-(gamma-L-Glu)(n): POLYMER:14378; formula C19H22N3O12P(C5H6NO3)n, charge (-2)(-1)n; polymer of CHEBI:139511
Right side:
- dihydromethanophenazine: CHEBI:50375; formula C37H52N2O, charge 0; SMILES CC(C)=CCC/C(C)=C/CC/C(C)=C/CC/C(C)=C/CCC(C)CCOc1ccc2c(c1)Nc1ccccc1N2
- oxidized coenzyme F420-(gamma-L-Glu)(n): POLYMER:12939; formula C19H19N3O12P(C5H6NO3)n, charge (-3)(-1)n; polymer of CHEBI:133980
- H(+) [hydron]: CHEBI:15378; formula H, charge 1; SMILES [H+]
Status: approved, chemically balanced.
Gene Ontology function: GO:0043738 reduced coenzyme F420 dehydrogenase activity
Cross-references: MetaCyc RXN-8106; KEGG R11874

Enzymes curated in Swiss-Prot (15 proteins, 3 organisms):
- Methanosarcina mazei (strain ATCC BAA-159 / DSM 3647 / Goe1 / Go1 / JCM 11833 / OCM 88) (Methanosarcina frisia): fpoK, F(420)H(2) dehydrogenase subunit K (F1SVE0; experimental); fpoO, F(420)H(2) dehydrogenase subunit O (F1SVE1; experimental); fpoD, F(420)H(2) dehydrogenase subunit D (F1SVE4; experimental); fpoB, F(420)H(2) dehydrogenase subunit B (F1SVH7; experimental); fpoM, F(420)H(2) dehydrogenase subunit M (F1SVH9; experimental); fpoL, F(420)H(2) dehydrogenase subunit L (F1SVK0; experimental); fpoC, F(420)H(2) dehydrogenase subunit C (F1SVL1; experimental); fpoN, F(420)H(2) dehydrogenase subunit N (F1SVL2; experimental); fpoA, F(420)H(2) dehydrogenase subunit A (Q8PU58; experimental); fpoH, F(420)H(2) dehydrogenase subunit H (Q8PU59; experimental); fpoI, F(420)H(2) dehydrogenase subunit I (Q8PU60; experimental); fpoJ, F(420)H(2) dehydrogenase subunit J (Q8PU61; experimental); fpoF, F(420)H(2) dehydrogenase subunit F (Q8PZ67; experimental)
- Methanosarcina acetivorans (strain ATCC 35395 / DSM 2834 / JCM 12185 / C2A): fpoH, F(420)H(2) dehydrogenase subunit H (Q8TQP1; by sequence model)
- Methanosarcina barkeri (strain Fusaro / DSM 804): fpoH, F(420)H(2) dehydrogenase subunit H (Q466B1; by sequence model)

Literature: PMID:9555882, PMID:10941105, PMID:10471795, PMID:9914308
